Caption: Engineering yeast longevity for enhanced biosynthesis of sclareol. Classic metabolic engineering enabled high-level production of sclareol in strain SCX42 by optimizing the isoprenoid biosynthetic pathway and enhancing the supply of acetyl-CoA and the cofactor NADPH, which greatly damaged the healthy state of the cells. In this study, we engineered cell longevity to significantly improve sclareol production by manipulating four longevity modules, namely, nutrient sensing, mitophagy, protein homeostasis, and genome stability. This engineering endeavor provides a feasible approach for improving cellular performance, rather than classic metabolic engineering, and it provides a sustainable route for Ambrox supply, rather than extraction from sperm whales
Paper: Engineering chronological lifespan toward a robust yeast cell factory. Zulin Wu, et al. Proc Natl Acad Sci U S A. 2025 Nov 10;122(46). PMC12646210, F1
Pathway figure: Engineering yeast longevity for enhanced biosynthesis of sclareol
